Level of organisation: Cellular
Cell type: eukaryotic cell
Component: process regulation of steroid biosynthetic process (GO:0050810), action decreased
Upstream events: Decreased, Chicken Ovalbumin Upstream Promoter Transcription Factor II (COUP-TFII)
Downstream events: Decrease, circulating testosterone levels; Decrease, dihydrotestosterone (DHT) levels
Taxa (evidence): mammals (moderate)
Life stages: Development (high)
Sex: Unspecific (moderate)

Name: Decreased, steroidogenic protein expression
Key event 647, AOP-Wiki

Part of:
- Modulation of Adult Leydig Cell Function Subsequent to Proteomic Alterations in the Adult Leydig Cell (AOP 70, as key event)
- Decreased, Chicken Ovalbumin Upstream Promoter Transcription Factor II (COUP-TFII) leads to Impaired, Spermatogenesis (AOP 526, as key event)
- Decreased, Chicken Ovalbumin Upstream Promoter Transcription Factor II (COUP-TFII) leads to Hypospadias, increased (AOP 527, as key event)

How it works:
Steroids are hormones that play important roles in reproductive development and function. Multiple synthesis pathways ensure that proper steroid levels are present during development. Efforts have been made to isolate when steroid levels are most critical for proper reproductive development in lab mammals by targeted disruption by toxicants during different periods of development (Foster and Harris 2005; Welsh 2008).

How it is measured or detected:
Steroidogenic protein expression is measured by changes in steroid levels. Protein families with known effects on regulation (ex. STAR steroidogenic acute regulatory protein (STaR)) or production of androgens (ex. Cytochrome P450 11 (CYP11); Cytochrome P450 17 (CYP17); 3β-Hydroxysteroid dehydrogenase (3 β-HSD)) are typically studied, with mRNA expression an indirect assessment of protein levels (Qin et al. 2008; van den Driesche et al. 2012; Mendoza-Villarroel et al. 2014). Steroid protein levels can be directly measured by immunoassay (including enzyme immunoassays (EIA) or enzyme-linked immunosorbent assay (ELISA)) and mass spectrometry (including gas chromatography mass spectrometry (GC-MS) and liquid chromatography mass spectrometry (LC-MS); Wudy et al. 2018).

Taxonomic applicability:
Life Stage: Development, beginning during organogenesis.
Sex: Applies to both males and females.
Taxonomic: Most representative studies have been done in mammals (humans, lab mice, lab rats); plausible for all vertebrates.

References:
Foster, P.M.D. and Harris, M.W. 2005. Changes in Androgen-Mediated Reproductive Development in Male Rat Offspring Following Exposure to a Single Oral Dose of Flutamide at Different Gestational Ages. Toxicological Sciences 85: 1024–1032.
Mendoza-Villarroel, R.E., Robert, N.M., Martin, L.J., Brousseau, C., and Tremblay, J.J. 2014. The Nuclear Receptor NR2F2 Activates Star Expression and Steroidogenesis in Mouse MA-10 and MLTC-1 Leydig Cells. Biology of Reproduction 91(1) Article 26: 1-12.
Palermo, C.M., Foreman, J.E., Wikoff, D.S., and Lea, I. 2021. Development of a putative adverse outcome pathway network for male rat reproductive tract abnormalities with specific considerations for the androgen sensitive window of development. Current Research in Toxicology 2: 254–271.
Qin, J., Tsai, M.-J., and Tsai S.Y. 2008. Essential Roles of COUP-TFII in Leydig Cell Differentiation
and Male Fertility. Public Library of Science One 3(9): e3285.
van den Driesche, S., Walker, M., McKinnel, C., Scott, HM., Eddie, S.L., Mitchell, R.T., Seckl, J.R., Drake, A.J., Smith, L.B., Anderson, R.A., and Sharpe, R.M. 2012. Proposed Role for COUP-TFII in Regulating Fetal Leydig Cell Steroidogenesis, Perturbation of Which Leads to Masculinization Disorders in Rodents. Public Library of Science One 7(5): e37064.
Welsh, M., Saunders, P.T.K., Fisken, M., Scott, H.M., Hutchison, G.R., Smith, L.R. and Sharpe, R.M. 2008. Identification in rats of a programming window for reproductive tract masculinization, disruption of which leads to hypospadias and cryptorchidism. Journal of Clinical Investigation 118(4): 1479-1490.
Wudy, S.A., Schuler, G., Sanchez-Guijo, A., and Hartmann, M.F. 2018. The art of measuring steroids: Principles and practice of current hormonal steroid analysis. Journal of Steroid Biochemistry and Molecular Biology 179: 88–103.
Zhang, H., Zhou, Y., Xing, Z., Sah, R.K., Hu, J., and Hu, H. 2022. Androgen Metabolism and Response in Prostate Cancer Anti-Androgen Therapy Resistance. International Journal of Molecular Sciences 23: 13521. https://doi.org/10.3390/ijms232113521.
Zhou, J., Wang, Y., Wu, D., Wang, S., Chen, Z. Xiang, S., and Chan, F.L. 2021. Orphan nuclear receptors as regulators of intratumoral androgen biosynthesis in castration-resistant prostate cancer. Oncogene 40: 2625–2634.
NOTE: Italics indicate edits from John Frisch